MNXR120925: reaction in the MetaNetX namespace

Reaction: diphosphate + a bacteriochlorophyll c = (2E,6E)-farnesyl diphosphate + H(+) + a bacteriochlorophyllide c
Mass and charge balanced.
Compounds:
- diphosphate (MNXM11; chebi:33019), HO7P2, charge -3, SMILES [H]OP(=O)([O-])OP(=O)([O-])[O-]
- a bacteriochlorophyll c (MNXM94489; metacycM:CPD-9092), C49H56MgN4O4*3, charge -1, SMILES [*]CC1=C2C(=O)[CH-]C3=C2N2C1=CC1=N4C(=CC5=C(C(C)O)C(C)=C6C(C)=C7[C@@H](C)[C@H](CCC(=O)OC/C=C(\C)CC/C=C(\C)CCC=C(C)C)C3=N7~[Mg]2~4N56)C(C)=C1CC([*])[*]
- (2E,6E)-farnesyl diphosphate (MNXM1363833; chebi:175763), C15H25O7P2, charge -3, SMILES CC(C)=CCC/C(C)=C/CC/C(C)=C/COP(=O)([O-])OP(=O)([O-])[O-]
- H(+) (MNXM1; mnx:PROTON), H, charge 1, SMILES [H+]
- a bacteriochlorophyllide c (MNXM726552; metacycM:CPD-18867), C34H31MgN4O4*3, charge -2, SMILES [*]CC1=C2C(=O)[CH-]C3=C2N2C1=CC1=N4C(=CC5=C(C(C)O)C(C)=C6C(C)=C7[C@@H](C)[C@H](CCC(=O)[O-])C3=N7~[Mg]2~4N56)C(C)=C1CC([*])[*]
EC numbers: 2.5.1.bl

The same reaction in each source database:
- MetaCyc RXN-17452: a bacteriochlorophyllide c + (2E,6E)-farnesyl diphosphate + H+ => a bacteriochlorophyll c + diphosphate
